N-(oxo-5,6-dihydrophenanthridin-2-yl)-N,N-dimethylacetamide hydrochloride
Sus scrofa, Comparative Toxicogenomics Database, MeSH C434926

Interactions in context:
- N-(oxo-5,6-dihydrophenanthridin-2-yl)-N,N-dimethylacetamide hydrochloride inhibits the reaction [Cisplatin results in increased activity of PARP1 protein] (PMID 25806124)

Effects on cell and tissue processes:
- N-(oxo-5,6-dihydrophenanthridin-2-yl)-N,N-dimethylacetamide hydrochloride inhibits the reaction [lipopolysaccharide, Escherichia coli O111 B4 results in decreased lactate transport], in Liver (PMID 12744483)
- N-(oxo-5,6-dihydrophenanthridin-2-yl)-N,N-dimethylacetamide hydrochloride inhibits the reaction [[lipopolysaccharide, Escherichia coli O111 B4 results in decreased lactate transport] which results in increased abundance of Lactic Acid], in Portal Vein (PMID 12744483)
- N-(oxo-5,6-dihydrophenanthridin-2-yl)-N,N-dimethylacetamide hydrochloride inhibits the reaction [Cisplatin results in increased necrotic cell death], in Kidney Tubules, Proximal, Cell Line (PMID 25806124)
- N-(oxo-5,6-dihydrophenanthridin-2-yl)-N,N-dimethylacetamide hydrochloride promotes the reaction [lipopolysaccharide, Escherichia coli O111 B4 results in increased positive regulation of blood circulation], in Cardiovascular System (PMID 12744483)
- N-(oxo-5,6-dihydrophenanthridin-2-yl)-N,N-dimethylacetamide hydrochloride promotes the reaction [lipopolysaccharide, Escherichia coli O111 B4 results in increased positive regulation of heart contraction], in Heart Ventricles (PMID 12744483)
